RHEA:40039: N-acetylaspartylglutamylglutamate synthase

Enzyme classification: EC 6.3.2.42, N-acetylaspartylglutamylglutamate synthase
Equation: N-acetyl-L-aspartate + 2 L-glutamate + 2 ATP = N-acetyl-L-aspartyl-L-glutamyl-L-glutamate + 2 ADP + 2 phosphate + 2 H(+)
Left side:
- N-acetyl-L-aspartate [N-acetyl-L-aspartate(2−)]: CHEBI:16953; formula C6H7NO5, charge -2; SMILES CC(=O)N[C@@H](CC(=O)[O-])C(=O)[O-]
- 2 x L-glutamate [L-glutamate(1−)]: CHEBI:29985; formula C5H8NO4, charge -1; SMILES [NH3+][C@@H](CCC(=O)[O-])C(=O)[O-]
- 2 x ATP [ATP(4−)]: CHEBI:30616; formula C10H12N5O13P3, charge -4; SMILES Nc1ncnc2c1ncn2[C@@H]1O[C@H](COP(=O)([O-])OP(=O)([O-])OP(=O)([O-])[O-])[C@@H](O)[C@H]1O
Right side:
- N-acetyl-L-aspartyl-L-glutamyl-L-glutamate [Ac-Asp-Glu-Glu(4−)]: CHEBI:76935; formula C16H19N3O11, charge -4; SMILES CC(=O)N[C@@H](CC(=O)[O-])C(=O)N[C@@H](CCC(=O)[O-])C(=O)N[C@@H](CCC(=O)[O-])C(=O)[O-]
- 2 x ADP [ADP(3−)]: CHEBI:456216; formula C10H12N5O10P2, charge -3; SMILES Nc1ncnc2c1ncn2[C@@H]1O[C@H](COP(=O)([O-])OP(=O)([O-])[O-])[C@@H](O)[C@H]1O
- 2 x phosphate [hydrogenphosphate]: CHEBI:43474; formula HO4P, charge -2; SMILES O=P([O-])([O-])O
- 2 x H(+) [hydron]: CHEBI:15378; formula H, charge 1; SMILES [H+]
Reaction SMILES (left to right): CC(=O)N[C@@H](CC(=O)[O-])C(=O)[O-].[NH3+][C@@H](CCC(=O)[O-])C(=O)[O-].[NH3+][C@@H](CCC(=O)[O-])C(=O)[O-].NC1=NC=NC2=C1N=CN2[C@@H]1O[C@H](COP(=O)([O-])OP(=O)([O-])OP(=O)([O-])[O-])[C@@H](O)[C@H]1O.NC1=NC=NC2=C1N=CN2[C@@H]1O[C@H](COP(=O)([O-])OP(=O)([O-])OP(=O)([O-])[O-])[C@@H](O)[C@H]1O>>CC(=O)N[C@@H](CC(=O)[O-])C(=O)N[C@@H](CCC(=O)[O-])C(=O)N[C@@H](CCC(=O)[O-])C(=O)[O-].NC1=NC=NC2=C1N=CN2[C@@H]1O[C@H](COP(=O)([O-])OP(=O)([O-])[O-])[C@@H](O)[C@H]1O.NC1=NC=NC2=C1N=CN2[C@@H]1O[C@H](COP(=O)([O-])OP(=O)([O-])[O-])[C@@H](O)[C@H]1O.O=P([O-])([O-])O.O=P([O-])([O-])O.[H+].[H+]
Status: approved, chemically balanced.
Cross-references: MetaCyc RXN-15267; KEGG R10679

Enzymes curated in Swiss-Prot (2 proteins, 2 organisms):
- Mus musculus (Mouse): Rimkla, N-acetylaspartylglutamate synthase A (Q6PFX8; experimental; PMID:21454531)
- Homo sapiens (Human): RIMKLA, N-acetylaspartylglutamate synthase A (Q8IXN7; by similarity)

Literature: PMID:21454531
